DDX11 (DEAD/H (Asp-Glu-Ala-Asp/His) box polypeptide 11)
Signalling relations curated in SPIKE. Organism: Homo sapiens.

Upstream: E2F6 activates (+) DDX11 by transcription regulation. Generated from Curie catalysis cre1004 and reaction () [Calzone 2008, PMID 18319725]
Upstream: E2F4 activates (+) DDX11 by transcription regulation. CDTYPE:UNKNOWN_TRANSITION
CELLDESIGNER_TYPE: TRANSCRIPTIONGenerated from Curie catalysis cre1111 and reaction (re1111) [Calzone 2008, PMID 18319725]
Upstream: E2F1 activates (+) DDX11 by transcription regulation. CDTYPE:UNKNOWN_TRANSITION
CELLDESIGNER_TYPE: TRANSCRIPTIONGenerated from Curie catalysis cre935 and reaction (re935) [Calzone 2008, PMID 18319725]
Interacts with: PFN2 (IP) [PMID 16169070]; KAT7 (IP) [PMID 16169070]